mir133b (ZFIN:ZDB-MIRNAG-090929-141)
GO-CAM causal activity model. Organism: Danio rerio.

Annotated activities:
- mir133b acts causally upstream of or within miRNA-mediated post-transcriptional gene silencing [physical interaction: PMID 21447094]
- mir133b acts causally upstream of or within neuron projection regeneration [mutant phenotype: PMID 21447094]
- mir133b acts causally upstream of or within miRNA-mediated gene silencing by mRNA destabilization (input pitx3) [direct assay: PMID 20716624]